2-methylnaphthalene
Homo sapiens, Comparative Toxicogenomics Database, MeSH C027384

2-methylnaphthalene results in decreased activity of protein:
- CYP1A2 (PMID 15916432)

Interactions in context:
- [naphthalene co-treated with acenaphthene co-treated with 2-methylnaphthalene co-treated with 1-methylnaphthalene co-treated with Fluorine co-treated with phenanthrene] results in increased expression of CYP1A1 mRNA (PMID 38673911)
- [naphthalene co-treated with acenaphthene co-treated with 2-methylnaphthalene co-treated with 1-methylnaphthalene co-treated with Fluorine co-treated with phenanthrene] results in increased expression of CYP1B1 mRNA (PMID 38673911)
- [naphthalene co-treated with acenaphthene co-treated with 2-methylnaphthalene co-treated with 1-methylnaphthalene co-treated with Fluorine co-treated with phenanthrene] results in decreased expression of GSTA mRNA (PMID 38673911)
